A KEGG ortholog group

The ortholog described above: ribonuclease I (enterobacter ribonuclease)
KEGG ortholog K01169
Symbol: rna
EC: 4.6.1.21

## Genes in model organisms
- Escherichia coli K-12 MG1655: rna
